Catsper1
Organism: Mus musculus
Protein name: Cation channel sperm-associated protein 1

Ligands in cell-cell communication lists:
1. Efemp2 (EGF-containing fibulin-like extracellular matrix protein 2): listed by Baccin 2020, Cain 2020, OmniPath ligrecextra, Skelly 2018; secreted ligand; curators' verdict: not expressed; PMID 16713569, 16189514
2. Crisp2 (Cysteine-rich secretory protein 2): listed by CellTalkDB, LIANA mouse consensus; PMID 30759213
3. B1AQ85: listed by OmniPath ligrecextra; PMID 16713569, 16189514, 25416956, 32296183
4. B1AQ89: listed by OmniPath ligrecextra; PMID 16713569, 16189514, 25416956, 32296183
5. B1AQ90: listed by OmniPath ligrecextra; PMID 16713569, 16189514, 25416956, 32296183
6. Krtap4-7: listed by Baccin 2020; other ligand; curators' verdict: not expressed; PMID 16189514
7. Q9D732: listed by OmniPath ligrecextra; PMID 16713569, 16189514, 25416956, 32296183